L-tryptophan biosynthesis in Acidithiobacillus ferrooxidans (strain ATCC 23270 / DSM 14882 / CIP 104768 / NCIMB 8455) (Ferrobacillus ferrooxidans (strain ATCC 23270))

Class: Amino-acid biosynthesis

Sub-pathway: L-tryptophan from chorismate
Step 2 of 5: Anthranilate phosphoribosyltransferase, gene trpD (AFE_3243), UniProt B7JBC1, EC 2.4.2.18
  N-(5-phospho-beta-D-ribosyl)anthranilate + diphosphate = 5-phospho-alpha-D-ribose 1-diphosphate + anthranilate [RHEA:11768]
  Cofactors: Mg(2+)
  Evidence for the pathway: by sequence model
Step 3 of 5: N-(5'-phosphoribosyl)anthranilate isomerase, gene trpF (AFE_2070), UniProt B7J4T0, EC 5.3.1.24
  N-(5-phospho-beta-D-ribosyl)anthranilate = 1-(2-carboxyphenylamino)-1-deoxy-D-ribulose 5-phosphate [RHEA:21540]
  Evidence for the pathway: by sequence model
Step 4 of 5: Indole-3-glycerol phosphate synthase, gene trpC (AFE_3242), UniProt B7JBC0, EC 4.1.1.48
  1-(2-carboxyphenylamino)-1-deoxy-D-ribulose 5-phosphate + H(+) = (1S,2R)-1-C-(indol-3-yl)glycerol 3-phosphate + CO2 + H2O [RHEA:23476]
  Evidence for the pathway: by sequence model
Step 5 of 5: Tryptophan synthase alpha chain, gene trpA (AFE_2068), UniProt B7J4S8, EC 4.2.1.20
  (1S,2R)-1-C-(indol-3-yl)glycerol 3-phosphate + L-serine = D-glyceraldehyde 3-phosphate + L-tryptophan + H2O [RHEA:10532]
  Evidence for the pathway: by sequence model
Step 5 of 5: Tryptophan synthase beta chain, gene trpB (AFE_2069), UniProt B7J4S9, EC 4.2.1.20
  (1S,2R)-1-C-(indol-3-yl)glycerol 3-phosphate + L-serine = D-glyceraldehyde 3-phosphate + L-tryptophan + H2O [RHEA:10532]
  Cofactors: pyridoxal 5'-phosphate
  Evidence for the pathway: by sequence model
